3',5'-cyclic di-GMP biosynthesis in Salmonella choleraesuis (strain SC-B67)

Class: Purine metabolism

Member: Probable diguanylate cyclase DgcQ, gene dgcQ (SCH_1991), UniProt Q57N14, EC 2.7.7.65
  2 GTP = 3',3'-c-di-GMP + 2 diphosphate [RHEA:24898]
  Cofactors: Mg(2+)
  Location: Cell inner membrane; Multi-pass membrane protein
  Function: Catalyzes the synthesis of cyclic-di-GMP (c-di-GMP) via the condensation of 2 GTP molecules (By similarity). Cyclic-di-GMP is a second messenger which controls cell surface-associated traits in bacteria. Involved in the regulation of cellulose production (By similarity).
  Evidence for the pathway: by similarity
